SIRPB2 (Homo sapiens): relations recorded in Comparative Toxicogenomics Database

SIRPB2 is affected by 17beta-estradiol [PMID 22217510]; 2,3,7,8-tetrachlorodibenzodioxine [PMID 22574217]; Aflatoxin B2 alpha [PMID 30157460]; N(alpha)-methyl-L-tryptophan [PMID 31054353]; S-(1,2-dichlorovinyl)-L-cysteine [PMID 35811015]; all-trans-retinoic acid [PMID 33167477]; benzo[a]pyrene [PMID 22316170, 27901495]; benzo[e]pyrene [PMID 30157460]; dioxygen [PMID 26516004]; disodium selenite [PMID 18175754]; hydroquinone [PMID 31256213]; lipopolysaccharide [PMID 35811015]; methapyrilene [PMID 30157460]; nickel atom [PMID 23195993]; norethisterone acetate [PMID 22217510].